MNXR166848: RXN-1803.c

Reaction: 2 sucrose (MNXM1104180) = beta-D-glucose (MNXM1364060) + 6-kestotriose (MNXM733775)
Mass and charge balanced.
Compounds:
- sucrose (MNXM1104180; chebi:17992), C12H22O11, charge 0, SMILES OC[C@H]1O[C@@](CO)(O[C@H]2O[C@H](CO)[C@@H](O)[C@H](O)[C@H]2O)[C@@H](O)[C@@H]1O
- beta-D-glucose (MNXM1364060; chebi:15903), C6H12O6, charge 0, SMILES OC[C@H]1O[C@@H](O)[C@H](O)[C@@H](O)[C@@H]1O
- 6-kestotriose (MNXM733775; chebi:64833), C18H32O16, charge 0, SMILES OC[C@H]1O[C@@](CO)(OC[C@H]2O[C@@](CO)(O[C@H]3O[C@H](CO)[C@@H](O)[C@H](O)[C@H]3O)[C@@H](O)[C@@H]2O)[C@@H](O)[C@@H]1O
EC numbers: 2.4.1.10 (levansucrase)

The same reaction in each source database:
- Rhea 33251: 2 sucrose = 6-kestotriose + beta-D-glucose
- ModelSEED rxn23736 (RXN-1803.c): 2 Sucrose = beta-D-Glucose + Levan n
- ModelSEED rxn23737 (RXN-1803.e): 2 Sucrose = beta-D-Glucose + Levan n
- ModelSEED rxn23738 (RXN-1803.v): 2 Sucrose = beta-D-Glucose + Levan n
